Reaction: acetyl-CoA (MNXM1104266) + (4E)-decenoyl-CoA(4-) (MNXM1105050) = 3-oxolaur-6-cis-enoyl-CoA (MNXM166245) + CoA (MNXM727276)
Mass and charge balanced.
Compounds:
- acetyl-CoA (MNXM1104266; chebi:57288), C23H34N7O17P3S, charge -4, SMILES CC(=O)SCCNC(=O)CCNC(=O)[C@H](O)C(C)(C)COP(=O)([O-])OP(=O)([O-])OC[C@H]1O[C@@H](N2C=NC3=C2N=CN=C3N)[C@H](O)[C@@H]1OP(=O)([O-])[O-]
- (4E)-decenoyl-CoA(4-) (MNXM1105050; chebi:234369), C31H48N7O17P3S, charge -4, SMILES CCCCC/C=C/CCC(=O)SCCNC(=O)CCNC(=O)[C@H](O)C(C)(C)COP(=O)([O-])OP(=O)([O-])OC[C@H]1O[C@@H](N2C=NC3=C2N=CN=C3N)[C@H](O)[C@@H]1OP(=O)([O-])[O-]
- 3-oxolaur-6-cis-enoyl-CoA (MNXM166245; vmhM:CE0693), C33H50N7O18P3S, charge -4, SMILES CCCCC/C=C/CCC(=O)CC(=O)SCCN=C([O-])CCN=C([O-])[C@@H](O)C(C)(C)COP(=O)(O)OP(=O)(O)OC[C@@H]1O[C@H](N2C=NC3=C(N)N=CN=C32)[C@@H](O)[C@H]1OP(=O)([O-])[O-]
- CoA (MNXM727276; chebi:57287), C21H32N7O16P3S, charge -4, SMILES CC(C)(COP(=O)([O-])OP(=O)([O-])OC[C@H]1O[C@@H](N2C=NC3=C2N=CN=C3N)[C@H](O)[C@@H]1OP(=O)([O-])[O-])[C@@H](O)C(=O)NCCC(=O)NCCS

The same reaction in each source database:
- BiGG: Acetyl-CoA + 4-Decenoyl Coenzyme A = Coenzyme A + 3-oxolaur-6-cis-enoyl-CoA
- VMH: Coenzyme A + 3-oxolaur-6-cis-enoyl-CoA => Acetyl-CoA + 4-decenoylcoa

Names: Acetyl Coenzyme A C-Acyltransferase

Source identifiers: BiGG RE1534M, BiGG RE1534X, VMH RE1534M, VMH RE1534X
MetaNetX MNXR162465
